Enzyme: 5-methyltetrahydropteroyltriglutamate---homocysteine S-methyltransferase
EC 2.1.1.14
Class: Transferases > Transferring one-carbon groups > Methyltransferases
Systematic name: 5-methyltetrahydropteroyltri-L-glutamate:L-homocysteine S-methyltransferase
Also called: tetrahydropteroyltriglutamate methyltransferase; homocysteine methylase; methyltransferase, tetrahydropteroylglutamate-homocysteine transmethylase; methyltetrahydropteroylpolyglutamate:homocysteine methyltransferase; cobalamin-independent methionine synthase; methionine synthase (cobalamin-independent); MetE

## Reaction
  5-methyltetrahydropteroyltri-L-glutamate + L-homocysteine = tetrahydropteroyltri-L-glutamate + L-methionine

## Reactions in KEGG
  Selenohomocysteine + 5-Methyltetrahydropteroyltri-L-glutamate <=> L-Selenomethionine + Tetrahydropteroyltri-L-glutamate (R09365)
  5-Methyltetrahydropteroyltri-L-glutamate + L-Homocysteine <=> Tetrahydropteroyltri-L-glutamate + L-Methionine (R04405)

## Substrates
  5-methyltetrahydropteroyltri-L-glutamate; L-homocysteine

## Products
  tetrahydropteroyltri-L-glutamate; L-methionine

## Pathways
  Cysteine and methionine metabolism (map00270)
  Selenocompound metabolism (map00450)
  Metabolic pathways (map01100)
  Biosynthesis of secondary metabolites (map01110)

## Comment
  Requires phosphate and contains zinc. The enzyme from Escherichia coli also requires a reducing system. Unlike EC 2.1.1.13, methionine synthase, this enzyme does not contain cobalamin.

## Orthologs
  5-methyltetrahydropteroyltriglutamate--homocysteine methyltransferase (metE, K00549): budding yeast MET6; Arabidopsis MS2, ATMS1, MS3; E. coli metE

## History
  EC 2.1.1.14 created 1972, modified 2003

## References
  Guest JR et al. Transfer of the methyl group from N5-methyltetrahydrofolates to homocysteine in Escherichia coli. Biochem J 92:497-504 (1964) PMID:5319972
  Whitfield CD et al. Purification and properties of 5-methyltetrahydropteroyltriglutamate-homocysteine transmethylase. J Biol Chem 245:390-401 (1970) PMID:4904482
  Eichel J et al. Vitamin-B12-independent methionine synthase from a higher plant (Catharanthus roseus). Molecular characterization, regulation, heterologous expression, and enzyme properties. Eur J Biochem 230:1053-8 (1995) PMID:7601135
  Gonzalez JC et al. Cobalamin-independent methionine synthase from Escherichia coli: a zinc metalloenzyme. Biochemistry 35:12228-34 (1996) PMID:8823155
  Peariso K et al. Characterization of the zinc binding site in methionine synthase enzymes of Escherichia coli: The role of zinc in the methylation of homocysteine. J Am Chem Soc 120:8410-8416 (1998)
